Non‐steroidal anti‐inflammatory drugs and other eicosanoid pathway modifiers on antiviral and allergic responses: EAACI task force on eicosanoids consensus report in times of COVID‐19
Effects of non‐steroidal anti‐inflammatory drugs and other eicosanoid pathway modifiers on antiviral and allergic responses: EAACI task force on eicosanoids consensus report in times of COVID‐19. Milena Sokolowska, et al. Allergy. 2022 Feb 25 :10.1111/all.15258. PMC9111413, F4

Interactions of endocannabinoid with arachidonic acid metabolism and effects of non‐steroidal anti‐inflammatory drugs (NSAIDs). Main endocannabinoids in humans include arachidonyl‐ethanolamide (AEA) and 2‐arachidonoyl‐glycerol (2‐AG). AEA can be obtained from N‐acyl‐phosphatidylethanolamine (NAPE) via hydrolysis or by conjugation of ethanoloamine and arachidonic acid (AA). AEA can be also hydrolyzed to AA by the fatty acid amide hydrolase (FAAH). FAAH might be inhibited by NSAIDs. 2‐AG comes from diacylglycerol (DAG) through the actions of DAG lipase (DAGL). 2‐AG can be also hydrolyzed by monoacylglyserol lipase (MGL) to AA. Endocannabinoids also metabolized by eicosanoid biosynthetic enzymes including COX2, 12‐LOX, 15‐LOX, and cytochrome P450. The NSAIDs inhibiting COX2 can enhance endocannabinoid levels and reduce AEA‐ and 2‐AG‐derived prostaglandins. COX—cyclooxygenase; Cyt—cytochrome; EET—epoxyeicosatrienoic acid; HETE—hydroxyeicosatetraenoic acid; LOX—lipoxygenase; PLA—phospholipase; and PG—prostaglandin

Possible Homo sapiens genes, matched automatically to the figure's text: PTGS2, MTCO2P12, NAPEPLD, CYP2B6, FAAH, FA2H, ALOX15, PLA2G1B, PLA2G2A, PLA2G6, PLA2G3, PLA2G5, PLA2G7, PLA2G10, PLA2G12A, PLA2G12B, PLA2G2C, PLA2G2D, PLA2G2E, PLA2G2F, PLA2G4A, PLA2G4C, PLA2G4D, CLEC10A, MGLL
